A KEGG ortholog group

Reactions catalysed:
  S-Adenosyl-L-methionine + (2R)-2-Hydroxy-4-(methylsulfanyl)butanoate <=> S-Adenosyl-L-homocysteine + (2R)-4-(Dimethylsulfaniumyl)-2-hydroxybutanoate (R12666)
  (2R)-4-(Dimethylsulfaniumyl)-2-hydroxybutanoate <=> S,S-Dimethyl-beta-propiothetin (R13447)

Pathways:
  Sulfur metabolism (map00920)
  Metabolic pathways (map01100)
  Microbial metabolism in diverse environments (map01120)

The ortholog described above: MTHB methyltransferase / DMSHB decarboxylase
KEGG ortholog K28065
Symbol: dsyGD
